Reaction: 2 oxidized [2Fe-2S]-[ferredoxin] (MNXM1089881) + trans-4-hydroxycyclohexane-1-carboxylate (MNXM4120) + H2O (WATER) = 2 reduced [2Fe-2S]-[ferredoxin] (MNXM1089882) + O2 (MNXM735438) + cyclohexane-1-carboxylate (MNXM8476)
Not balanced or not checked.
Compounds:
- oxidized [2Fe-2S]-[ferredoxin] (MNXM1089881; rheaG:10000)
- trans-4-hydroxycyclohexane-1-carboxylate (MNXM4120; chebi:57906), C7H11O3, charge -1, SMILES O=C([O-])[C@H]1CC[C@H](O)CC1
- H2O (WATER; mnx:WATER), H2O, charge 0, SMILES [H]O[H]
- reduced [2Fe-2S]-[ferredoxin] (MNXM1089882; rheaG:10001)
- O2 (MNXM735438; chebi:15379), O2, charge 0, SMILES O=O
- cyclohexane-1-carboxylate (MNXM8476; chebi:27804), C7H11O2, charge -1, SMILES O=C([O-])C1CCCCC1

The same reaction in each source database:
- Rhea: cyclohexane-1-carboxylate + 2 reduced [2Fe-2S]-[ferredoxin] + O2 + 2 H(+) = trans-4-hydroxycyclohexane-1-carboxylate + 2 oxidized [2Fe-2S]-[ferredoxin] + H2O

Names: cyclohexane-1-carboxylate 4-trans-hydroxylase
EC numbers: 1.14.15.40 (cyclohexane-1-carboxylate 4-trans-hydroxylase)
Source identifiers: Rhea 79079
MetaNetX MNXR202963
